MNXR193793: reaction in the MetaNetX namespace

Reaction: Escherichia coli serotype O:9 O antigen (MNXM1134138) [side 1] + H(+) (MNXM1) [side 2] + ADP (MNXM40333) [side 2] + phosphate (MNXM9) [side 2] = Escherichia coli serotype O:9 O antigen (MNXM1134138) [side 2] + ATP (MNXM3) [side 1] + H2O (WATER) [side 2]
Mass and charge balanced. Transport between compartments.
Compounds:
- Escherichia coli serotype O:9 O antigen (MNXM1134138; metacycM:CPD-24283), C148H245NO86P3*, charge -3, SMILES COP(=O)([O-])O[C@@H]1[C@H](O)[C@@H](O[*]O[C@@H]2[C@H](O)[C@@H](O[C@@H]3[C@H](O)[C@@H](O[C@@H]4[C@@H](O[C@@H]5[C@@H](O[C@@H]6[C@@H](O[C@@H]7[C@H](O)[C@@H](O[C@@H]8[C@H](O)[C@@H](O[C@@H]9[C@@H](O[C@@H]%10[C@@H](O[C@@H]%11[C@@H](O[C@@H]%12[C@H](O)[C@@H](O[C@@H]%13[C@H](O)[C@@H](O[C@@H]%14[C@H](O)[C@@H](O[C@H]%15[C@H](O)[C@@H](CO)O[C@H](OP(=O)([O-])OP(=O)([O-])OC/C=C(/C)CC/C=C(/C)CC/C=C(/C)CC/C=C(/C)CC/C=C(/C)CC/C=C(/C)CC/C=C(/C)CC/C=C(/C)CC/C=C(\C)CC/C=C(\C)CCC=C(C)C)[C@@H]%15NC(C)=O)O[C@H](CO)[C@H]%14O)O[C@H](CO)[C@H]%13O)O[C@H](CO)[C@H]%12O)O[C@H](CO)[C@@H](O)[C@@H]%11O)O[C@H](CO)[C@@H](O)[C@@H]%10O)O[C@H](CO)[C@@H](O)[C@@H]9O)O[C@H](CO)[C@H]8O)O[C@H](CO)[C@H]7O)O[C@H](CO)[C@@H](O)[C@@H]6O)O[C@H](CO)[C@@H](O)[C@@H]5O)O[C@H](CO)[C@@H](O)[C@@H]4O)O[C@H](CO)[C@H]3O)O[C@H](CO)[C@H]2O)O[C@H](CO)[C@H]1O
- H(+) (MNXM1; mnx:PROTON), H, charge 1, SMILES [H+]
- ADP (MNXM40333; chebi:456216), C10H12N5O10P2, charge -3, SMILES NC1=NC=NC2=C1N=CN2[C@@H]1O[C@H](COP(=O)([O-])OP(=O)([O-])[O-])[C@@H](O)[C@H]1O
- phosphate (MNXM9; chebi:43474), HO4P, charge -2, SMILES [H]OP(=O)([O-])[O-]
- ATP (MNXM3; chebi:30616), C10H12N5O13P3, charge -4, SMILES NC1=NC=NC2=C1N=CN2[C@@H]1O[C@H](COP(=O)([O-])OP(=O)([O-])OP(=O)([O-])[O-])[C@@H](O)[C@H]1O
- H2O (WATER; mnx:WATER), H2O, charge 0, SMILES [H]O[H]
EC numbers: 7.5.2

The same reaction in each source database:
- MetaCyc RXN-22284: Escherichia coli serotype O:9 O antigen [inside] + ATP [outside] + H2O [inside] => Escherichia coli serotype O:9 O antigen [outside] + ADP [inside] + phosphate [inside] + H+ [inside]
